Repetitive Trans-spinal Magnetic Stimulation Suppresses Microglia to Engulf Synapse and Promotes Nerve Repairment via cGAS-STING Signaling Pathway after Spinal Cord Injury
Repetitive Trans-spinal Magnetic Stimulation Suppresses Microglia to Engulf Synapse and Promotes Nerve Repairment via cGAS-STING Signaling Pathway after Spinal Cord Injury. Mudan Huang, et al. Int J Biol Sci. 2025;21(14). PMC12594571, F9

Repetitive trans-spinal magnetic stimulation (rTSMS) inhibits the phagocytosis of synapses by M1 microglia and the release of inflammatory factors through the cGAS-STING signaling pathway, thus improving synapse restoration, axonal regeneration, and functional recovery in a rat model of SCI

Possible Homo sapiens genes, matched automatically to the figure's text: CGAS, STING1, NFKB1, RELA, RELB, REL, NFKB2, IRF3, SYT1, GORASP1, WNK1, CORD1
